MNXR136186: Fatty acid oxidation (tetradecanoate)

Reaction: 6 NADH (MNXM10) + 7 acetyl-CoA (MNXM1104266) + 6 FADH2 (MNXM1105762) + diphosphate (MNXM11) + 18 H(+) (MNXM1) + AMP (MNXM728294) = 6 FAD (MNXM1364149) + tetradecanoate (MNXM314) + ATP (MNXM3) + 7 CoA (MNXM727276) + 6 NAD(+) (MNXM8) + 6 H2O (WATER)
Mass and charge balanced.

The same reaction in each source database:
- BiGG FAO1 (Fatty acid oxidation (tetradecanoate)): 7 Acetyl-CoA + AMP C10H12N5O7P + 6 Flavin adenine dinucleotide reduced + 6 H+ + 6 Nicotinamide adenine dinucleotide - reduced + Diphosphate = ATP C10H12N5O13P3 + 7 Coenzyme A + 6 Flavin adenine dinucleotide oxidized + 6 H2O H2O + 6 Nicotinamide adenine dinucleotide + Tetradecanoate (n-C14:0)
- ModelSEED rxn10105 (Fatty acid oxidation (tetradecanoate); FAO1): 6 H2O + ATP + 6 NAD + 7 CoA + 6 FAD + Myristic acid = 6 NADH + PPi + AMP + 7 Acetyl-CoA + 7 H+ + 6 FADH2
